Pathway figure: Design and Implementation of a Tool to Assess Students’ Understanding of Metabolic Pathways Dynamics and Regulation
Paper: Design and Implementation of a Tool to Assess Students’ Understanding of Metabolic Pathways Dynamics and Regulation. Sachel M. Villafañe, et al. CBE Life Sci Educ. 2021 Fall;20(3):ar35. PMC8715806, F1

Caption: Cover page of the assessment instrument showing a bacterial amino acid biosynthetic pathway and explanation of visual conventions. The figure shown here has been modified from the version received by students to preserve the security of the instrument. Pathway intermediates (shown in boxes) have been assigned names from the International Civil Aviation Organization phonetic alphabet. Enzymes (shown in circles) were assigned letter names in the original version of the instrument and have been assigned different letter names in this modified version.
